Csrp1 (MGI:MGI:88549)
GO-CAM causal activity model. Organism: Mus musculus.

Annotated activities:
- Csrp1 acts causally upstream of or within actin cytoskeleton organization [author statement supported by traceable reference: PMID 10090149]
- Csrp1 has protein binding; input Actn1 [physical interaction: PMID 10926853]
Other statements:
- Csrp1 (located in actin cytoskeleton) [author statement supported by traceable reference: PMID 10090149]